Parageobacillus thermoglucosidasius NCIMB 11955 genome-scale model (BioModels BIOMD0000001084): 00900 - Terpenoid backbone biosynthesis
Organism: Parageobacillus thermoglucosidasius
16 reactions and 16 genes.

1. acetyl-CoA:propanoyl-CoA 2-C-acetyltransferase, EC 2.3.1.9, 2.3.1.16
   CoA + 2-Methylacetoacetyl-CoA → Acetyl-CoA + Propanoyl-CoA  (cytosol)
   Genes: RTMO00176 or RTMO02611 or RTMO02305 or RTMO03780 or RTMO01628

2. Acetyl-CoA:acetyl-CoA C-acetyltransferase, EC 2.3.1.9
   2 Acetyl-CoA + H+ ⇌ CoA + Acetoacetyl-CoA  (cytosol)
   Genes: RTMO01628 or RTMO00176

3. butanoyl-CoA:acetyl-CoA C-butanoyltransferase, EC 2.3.1.9, 2.3.1.16
   Butanoyl-CoA + Acetyl-CoA ⇌ CoA + 3-Oxohexanoyl-CoA  (cytosol)
   Genes: RTMO02611 or RTMO00176 or RTMO02305 or RTMO01628 or RTMO03780

4. 1-Deoxy-D-xylulose-5-phosphate pyruvate-lyase (carboxylating), EC 2.2.1.7
   Glyceraldehyde 3-phosphate + Pyruvate + H+ → CO2 + 1-Deoxy-D-xylulose  (cytosol)
   Genes: RTMO04050

5. 1-Deoxy-D-xylulose-5-phosphate isomeroreductase, EC 1.1.1.267
   1-Deoxy-D-xylulose + NADPH + H+ → 2-C-Methyl-D-erythritol + NADP+  (cytosol)
   Genes: RTMO04551

6. CTP: 2-C-Methyl-D-erythritol 4-phosphate cytidylyltransferase, EC 2.7.7.60
   2-C-Methyl-D-erythritol + CTP → Pyrophosphate + 4-(Cytidine  (cytosol)
   Genes: RTMO04863

7. ATP:4-(Cytidine 5-diphospho)-2-C-methyl-D-erythritol 2-phosphotransferase, EC 2.7.1.148
   4-(Cytidine + ATP → 2-Phospho-4-(cytidine + ADP  (cytosol)
   Genes: RTMO02937

8. 2-Phospho-4-(cytidine 5-diphospho)-2-C-methyl-D-erythritol CMP-lyase (cyclizing), EC 4.6.1.12
   2-Phospho-4-(cytidine → 2-C-Methyl-D-erythritol + CMP  (cytosol)
   Genes: RTMO04864

9. (E)-4-hydroxy-3-methylbut-2-en-1-yl-diphosphate:oxidized ferredoxin oxidoreductase (hydrating), EC 1.17.7.1
   2 Reduced + 2-C-Methyl-D-erythritol + 2 H+ → H2O + 2 Oxidized + 1-Hydroxy-2-methyl-2-butenyl  (cytosol)
   Genes: RTMO00097

10. isopentenyl-diphosphate:NAD(P)+ oxidoreductase, EC 1.17.7.4
   1-Hydroxy-2-methyl-2-butenyl + NADPH + H+ → H2O + Isopentenyl + NADP+  (cytosol)
   Genes: RTMO00109

11. Dimethylallyl-diphosphate:isopentenyl-diphosphate dimethylallyltranstransferase, EC 2.5.1.1
   Isopentenyl + Dimethylallyl → Pyrophosphate + Geranyl + H+  (cytosol)
   Genes: RTMO02389 or RTMO04049

12. Geranyl-diphosphate:isopentenyl-diphosphate geranyltrans-transferase, EC 2.5.1.10
   Isopentenyl + Geranyl → Pyrophosphate + trans,trans-Farnesyl + H+  (cytosol)
   Genes: RTMO02389 or RTMO04049

13. trans,trans-Farnesyl-diphosphate:isopentenyl-diphosphate farnesyltranstransferase, EC 2.5.1.29
   Isopentenyl + trans,trans-Farnesyl → Pyrophosphate + Geranylgeranyl + H+  (cytosol)
   Genes: RTMO02389 or RTMO04049

14. (2E,6E)-farnesyl-diphosphate:isopentenyl-diphosphate cistransferase (adding 8 isopentenyl units), EC 2.5.1.31
   8 Isopentenyl + trans,trans-Farnesyl → 8 Pyrophosphate + 8 H+ + Undecaprenyldiphosphate  (cytosol)
   Genes: RTMO04553

15. (2E,6E)-farnesyl-diphosphate:isopentenyl-diphosphate farnesyltranstransferase (adding 4 isopentenyl units), EC 2.5.1.30
   4 Isopentenyl + trans,trans-Farnesyl → 4 Pyrophosphate + 4 H+ + all-trans-Heptaprenyl  (cytosol)
   Genes: RTMO04293 or RTMO02389

16. 4-hydroxy-3-methylbut-2-en-1-yl diphosphate reductase, EC 1.17.7.4
   1-Hydroxy-2-methyl-2-butenyl + NADH + H+ → H2O + Dimethylallyl + NAD+  (cytosol)
   Genes: RTMO00109

Genes: RTMO01628, RTMO00176, RTMO02611, RTMO02305, RTMO03780, RTMO02389, RTMO04049, RTMO04863, RTMO02937, RTMO04050, RTMO04864, RTMO04551, RTMO00109, RTMO04553, RTMO00097, RTMO04293